# LRP5+FZD8
Organism: Homo sapiens

Ligands in cell-cell communication lists:
WNT1 (Proto-oncogene Wnt-1): listed by CellPhoneDB v5; Signaling by WNT; ligand-receptor; PMID 24532711
WNT10A (Protein Wnt-10a): listed by CellPhoneDB v5; Signaling by WNT; ligand-receptor; PMID 28733458
WNT11 (Protein Wnt-11): listed by CellPhoneDB v5; Signaling by WNT; ligand-receptor; PMID 24532711
WNT16 (Protein Wnt-16): listed by CellPhoneDB v5; Signaling by WNT; ligand-receptor; PMID 24532711
WNT2 (Protein Wnt-2): listed by CellPhoneDB v5; Signaling by WNT; ligand-receptor; PMID 24532711
WNT2B (Protein Wnt-2b): listed by CellPhoneDB v5; Signaling by WNT; ligand-receptor; PMID 24532711
WNT3 (Proto-oncogene Wnt-3): listed by CellPhoneDB v5; Signaling by WNT; ligand-receptor; PMID 24532711
WNT3A (Protein Wnt-3a): listed by CellPhoneDB v5; Signaling by WNT; ligand-receptor; PMID 24532711
WNT4 (Protein Wnt-4): listed by CellPhoneDB v5; Signaling by WNT; ligand-receptor; PMID 24532711
WNT5A (Protein Wnt-5a): listed by CellPhoneDB v5; Signaling by WNT; ligand-receptor; PMID 24532711
WNT5B (Protein Wnt-5b): listed by CellPhoneDB v5; Signaling by WNT; ligand-receptor; PMID 24532711
WNT6 (Protein Wnt-6): listed by CellPhoneDB v5; Signaling by WNT; ligand-receptor; PMID 24532711
WNT7A (Protein Wnt-7a): listed by CellPhoneDB v5; Signaling by WNT; ligand-receptor; PMID 24532711
WNT7B (Protein Wnt-7b): listed by CellPhoneDB v5; Signaling by WNT; ligand-receptor; PMID 24532711
WNT8A (Protein Wnt-8a): listed by CellPhoneDB v5; Signaling by WNT; ligand-receptor; PMID 24532711
WNT8B (Protein Wnt-8b): listed by CellPhoneDB v5; Signaling by WNT; ligand-receptor; PMID 24532711
WNT9A (Protein Wnt-9a): listed by CellPhoneDB v5; Signaling by WNT; ligand-receptor; PMID 24532711
WNT9B (Protein Wnt-9b): listed by CellPhoneDB v5; Signaling by WNT; ligand-receptor; PMID 24532711